Ortholog: aminotransferase
KEGG ortholog K21326
Symbol: sgcA4

Reactions catalysed:
  dTDP-4-oxo-5-C-methyl-L-rhamnose <=> dTDP-4-amino-4,6-dideoxy-5-C-methyl-D-allose (R11464)

Pathways:
  Polyketide sugar unit biosynthesis (map00523)
  Biosynthesis of secondary metabolites (map01110)

Cross-references:
  RN: R11464
  COG: COG0399

References:
  Liu W et al. Biosynthesis of the enediyne antitumor antibiotic C-1027. Science 297:1170-3 (2002) doi:10.1126/science.1072110
